Caption: Cer formation through the de novo, turnover, or salvage pathway. Red arrows: de novo pathway; green arrows: turnover pathway; blue arrows: salvage pathway. PM, plasma membrane
Paper: The pleiotropic roles of sphingolipid signaling in autophagy. Y Li, et al. Cell Death Dis. 2014 May;5(5):e1245. PMC4047895, F1
Pathway figure: Cer formation through the de novo, turnover, or salvage pathway
